YNCM0029C (SGD:S000006765)
Organism: Saccharomyces cerevisiae S288C
Type: Gene Ontology causal activity model

Annotated activities:
- YNCM0029C acts in translational elongation [PMID 9023104]
- YNCM0029C has triplet codon-amino acid adaptor activity [PMID 9023104]
Other statements:
- YNCM0029C (located in cytosol) [PMID 9023104]